YGR149W (Glycerophosphocholine acyltransferase 1, P48236), Saccharomyces cerevisiae S288c
============================================================

Lipid metabolism enzyme curated in SwissLipids (SLP:000001892). Curated reactions: 6.

- 1 choline alfoscerate + 1 hexadecanoyl-CoA => 1 CoA + 1 Lysophosphatidylcholine (16:0) [RHEA:56149]
- 1 (9Z,12Z)-octadecadienoyl-CoA + 1 choline alfoscerate => 1 (9Z,12Z-octadecadienoyl)-sn-glycero-3-phosphocholine + 1 CoA [RHEA:56153]
- 1 choline alfoscerate + 1 12-hydroxy-(9Z)-octadecenoyl-CoA => 1 CoA + 1 (12-hydroxy-9Z-octadecenoyl)-sn-glycero-3-phosphocholine [RHEA:56157]
- 1 choline alfoscerate + 1 (9Z,12Z,15Z)-octadecatrienoyl-CoA => 1 (9Z,12Z,15Z-octadecatrienoyl)-sn-glycero-3-phosphocholine + 1 CoA [RHEA:56165]
- 1 choline alfoscerate + 1 1-(9Z-octadecenoyl)-sn-glycero-3-phosphoethanolamine => 1 (9Z)-octadecenoyl-glycero-3-phosphocholine + 1 sn-glycero-3-phosphoethanolamine [RHEA:56237]
- 1 (9Z)-octadecenoyl-CoA + 1 choline alfoscerate => 1 (9Z)-octadecenoyl-glycero-3-phosphocholine + 1 CoA [RHEA:56169]